Possible Homo sapiens genes, matched automatically to the figure's text: BCL11A, CEP290, FAH
Possible Mus musculus genes, matched automatically to the figure's text: Bcl11a, Cep290, Fah

Caption: Successful clustered regularly interspaced short palindromic repeats (CRISPR) applications require consideration of tissue-specific DNA repair and repair pathway accessibility. (A) Hematopoietic stem cells (HSCs) are extracted from the bone marrow and edited ex vivo for the treatment of sickle cell anaemia and β-thalassemia. Without stimulating cells to enter the cell cycle once before CRISPR-Cas9 editing, quiescent HSCs rely on error prone NHEJ to repair induced DSB. In a clinical application, the preference for NHEJ is leveraged to disrupt the transcription factor BCL11A, which represses the expression of foetal hemoglobin. The re-expression of foetal hemoglobin allows for the formation of normally shaped erythrocytes. (B) The toxic accumulation of fumarylacetoacetate in fatal hereditary tyrosinemia type I (HTI) leads to liver cirrhosis and liver failure due to a mutation in the fumarylacetoacetate hydrolase gene (FAH). Highly differentiated quiescent cells can be stimulated to re-enter the cell cycle upon DNA, or tissue, damage. Provided with a single-stranded repair template, few cycling hepatocytes have access to repair DSB via homologous directed repair. Precisely edited hepatocytes have a growth advantage over non-edited cells and reconstitute tissue homeostasis. (C) Leber congenital amauroris (LCA) is the first disease treated with an in vivo CRISPR approach. The post mitotic light sensitive cells in the retina degenerate with age, leading to impaired vision early on in life. Appropriating the propensity of post mitotic cells to repair DSBs via NHEJ, the therapy aims to disrupt an aberrant splicing site in exon 26 of CEP290, maintaining a functional retina.
Paper: Tissue Specific DNA Repair Outcomes Shape the Landscape of Genome Editing. Mathilde Meyenberg, et al. Front Genet. 2021;12:728520. PMC8446275, F2
Pathway figure: Tissue Specific DNA Repair Outcomes Shape the Landscape of Genome Editing
